Examples of axonal stress that lead to activation of DLK
An axonal stress response pathway: degenerative and regenerative signaling by DLK. Elham Asghari Adib, et al. Curr Opin Neurobiol. 2018 Dec;53:110-119. PMC6536440, F2

Examples of axonal stress that lead to activation of DLK. Defects in axonal transport [], disruption of cytoskeleton within axons [–], and inhibition of trophic factor signaling [,,] all result in the activation of DLK signaling. Downstream responses (in orange) include reduced expression levels of presynaptic proteins [] and yet unknown signals that impair postsynaptic receptor function and synaptic homeostasis mechanisms []. Over time these responses are expected to promote synaptic decline and loss.

Automatic matches of the figure's words to Homo sapiens gene names (unchecked): MAP2K7, MAPK10, NGF, MAPK14, MAPK11, MAP2K4, MAPK12, NTRK1, MAPK9, MAPK13, MAPK8
